SynGO synapse annotation of Usp14
GO-CAM causal activity model. Organism: Mus musculus.
Rationale: Figure 2c: USP14 is present in synaptoneurosome biochemical fractions prepared from mouse brain. "To determine whether axJ/axJ mice also have defects in synaptic transmission in the CNS, we examined synaptic plasticity in the CA1-CA3 circuit of the hippocampus. Changes in short-term synaptic plasticity measured by paired pulse facilitation (PPF) were observed in axJ/axJ mice (Fig. 6b). PPF occurs when two stimuli are delivered in rapid succession, resulting in a facilitation of the response to the second stimulus21. The level of PPF in axJ/axJ mice was lower than in the wildtype controls at short interpulse intervals, which indicates altered presynaptic calcium handling or altered sensitivity of the neurotransmitter-release machinery21. Because there was no difference between the baseline synaptic transmission in axJ/axJ and wildtype mice (Fig. 6a), the defect in PPF may be due to changes in calcium handling rather than in the release machinery." Together, presynaptic localization of USP14 is inferred.. Experimental description: M&M: "We obtained inbred C57BL/6J-axJ mice from The Jackson Laboratory (Bar Harbor, Maine, USA) to set up an intersubspecific cross with CAST/Ei mice ((C57BL/6J-axJ axJ × CAST/Ei)F1 × (C57BL/6J-axJ axJ × CAST/Ei)F1). " antibody @ Acknowledgements: "We thank ... A. Borodovsky and H. Ploegh for providing the antibodies against Usp14"

Annotated activities:
1. activity of Usp14 [PMID 12368914]
   occurs in: presynaptic cytosol (part of glutamatergic synapse (part of hippocampal formation)) [PMID 12368914]

Gene products: Usp14